Pathway figure: Metabolome-based genome-wide association study of maize kernel leads to novel biochemical insights
Paper: Metabolome-based genome-wide association study of maize kernel leads to novel biochemical insights. Weiwei Wen, et al. Nat Commun. 2014 Mar 17;5:3438. PMC3959190, F3
Possible Homo sapiens genes, matched automatically to the figure's text: ATD, TPR, MAL, GRD1, GRD2, ZFR
Possible Mus musculus genes, matched automatically to the figure's text: oe, Ads1, Tpr, Mal, Ads2, pk, Zfr, Hct

Caption: Candidate genes identified by GWAS are shown in orange, under the corresponding associated metabolites. Api, Apigenin; Chr, chrysoeriol; Lut, Luteolin; cafpen, caffeoylpentoside; couhex, coumaroylhexoside; Cya, Cyanidin; der, derivative; glc, glucose; hes, hesperetin; hex, hexose; MethylChr, Methylchrysoeriol; Mal, Malvidin; pen, pentose; rha, rhamnose; Sel, Selgin; Tri, trincin; 3′,4′,5′-Tri, 3′,4′,5′-tricetin,(eβg)eth, (erythro-β-guaiacylglyceryl)ether; (tβg)eth, (threo-β-guaiacylglyceryl)ether; 4CL, 4-coumarate-CoA ligase; CHS, chalcone synthase; CHI, chalconeisomerase; FNS, flavone synthase; F3’H, flavonoid 3'-hydroxylase; FOMT, flavonoid O-methyltransferase; bHLH, basic helix-loop-helix (GRMZM2G162382); CPSF, cleavage and polyadenylation specificity factor 73-I(GRMZM2G422649); HAD, haloaciddehalogenase-like hydrolase superfamily(GRMZM2G035651); OMT, O-methyltransferase (GRMZM2G104710); RSP, ribosomal protein (GRMZM2G344279); MADS, MADS-box family protein (GRMZM2G129034); ELMO, ELMO/CED-12 family protein (GRMZM2G031952); BAM, beta-amylase (GRMZM2G069486); DB, DNA-binding (GRMZM2G478370); ADS, AMP-dependent synthetase and ligase (GRMZM2G019746); IMI, plant invertase/pectin methylesterase inhibitor superfamily (GRMZM2G054225); P1, MYB R2R3type transcription factor (GRMZM2G084799); AQU, aquaporin NIP-type (GRMZM2G126582); GRD2, glucose/ribitol dehydrogenase (GRMZM2G170013); GRD3, glucose/ribitol dehydrogenase (GRMZM2G059361); BTF, basic transcription factor(GRMZM2G110116); ATD, acetamidase/formamidasefamily protein (GRMZM2G424857); HIS, histone superfamily protein (GRMZM2G176358); UGT88A1, UDP-glycosyltransferase 88A1 (GRMZM2G122072); ABCT, ABC transporter (GRMZM2G018074); PDHE, erythronate-4-phosphate dehydrogenase family protein (GRMZM2G177982); RSP, 60S ribosomal protein (GRMZM2G344279); OBG, GTP1/OBG family protein (GRMZM2G077632); TPR, tetratricopeptide repeat (TPR)-like superfamily protein (GRMZM2G177072); SDH, succinate dehydrogenase (GRMZM2G134134); ABCB2, ABC transporter group B2 (GRMZM2G156145); PK, pyruvate kinase (GRMZM2G119175); UGT73B5: UDP-glycosyltransferase 73B5 (GRMZM5G888620); ZF, RING/U-box superfamily protein zinc finger (GRMZM2G145104); SAMDC, S-adenosylmethionine decarboxylase proenzyme Precursor (GRMZM2G154397); NMT, histone-lysine N-methyltransferase (GRMZM2G025924); RHC1A, RING-H2 finger C1A (GRMZM2G176028); GRAM, GRAM domain family protein (GRMZM2G106622); HLY, hemolysin-III homologue (GRMZM2G114650);GH35, glycoside hydrolase, family 35 (GRMZM2G153200); GRD1, glucose/ribitol dehydrogenase (GRMZM2G076981); DPB, DNA binding and protein binding (GRMZM2G393471); HCT, hydroxycinnamoyl-CoA shikimate/quinatehydroxycinnamoyltransferase (GRMZM2G156816); CYP86A35, cytochrome P450 family 86, subfamily A, polypeptide 35 (GRMZM2G062151); UGT, UDP glycosyltransferases (GRMZM2G383404); WRKY53, superfamily of transcriptional factors having WRKY and zinc finger domains (GRMZM2G449681); RMVB, regulator of Vps4 activity in the MVB pathway protein (GRMZM2G059590); bx8, benzoxazinone synthesis 8 (GRMZM2G085054); ZFR, zinc finger, RING-CH-type (GRMZM2G358987); SDR, short-chain dehydrogenase/reductase (GRMZM2G000586); OXY, 2OG-Fe(II) oxygenase superfamily (GRMZM5G843555); PPR, PPR repeat domain containing protein (GRMZM2G325019).
